Penicillins
Rattus norvegicus, Comparative Toxicogenomics Database, MeSH D010406

Penicillins results in increased expression of mRNA:
- Acat1, Apoe, Clu, Mt3 (PMID 23266720)
- Gria1 (PMID 19666089)

Penicillins results in decreased expression of mRNA:
- Camk2a, Gria2, Slc30a1 (PMID 19446251)
- Plppr1 (PMID 23266720)

Penicillins results in increased expression of protein:
- Apoe, Clu (PMID 23266720)

Interactions in context:
- Cysteine Proteinase Inhibitors inhibits the reaction [Penicillins results in increased expression of APOE mRNA] (PMID 23266720)
- Cysteine Proteinase Inhibitors inhibits the reaction [Penicillins results in increased expression of APOE protein] (PMID 23266720)
- Cysteine Proteinase Inhibitors inhibits the reaction [Penicillins results in increased expression of CLU mRNA] (PMID 23266720)
- Cysteine Proteinase Inhibitors inhibits the reaction [Penicillins results in increased expression of CLU protein] (PMID 23266720)
